The Enterobacterial Cardiolipin Transporter (CLT) Family (TC 2.A.127)

Transporter Classification Database family. Class 2: Electrochemical Potential-driven Transporters; subclass 2.A: Porters (uniporters, symporters, antiporters). Superfamily: Phospholipid Transporter/Phosphatase (PL-TP) Superfamily.

During infection, Gram-negative bacteria remodel their OM to promote survival and replication within host tissues. Salmonella rely on the PhoPQ two-component regulators to coordinate OM remodeling in response to environmental cues. In a screen for mediators of PhoPQ-regulated OM remodeling in Salmonella enterica Typhimurium, Dalebroux et al. 2015 identified PbgA (formerly YejM with a DUF3413 transmembrane domain (N-terminus) and a periplasmic alkaline phosphatase (ALP-like) domain (C-terminus)). The latter binds cardiolipin glycerophospholipids (CL) near the inner membrane and promotes their PhoPQ-regulated trafficking to the OM. Purified-PbgA oligomers are tetrameric, and the periplasmic domain contains a globular region that binds to the OM in a PhoPQ-dependent manner. Thus, PbgA forms a complex that may bridge the envelope for regulated cardiolipin delivery. PbgA globular region-deleted mutant bacteria are severely attenuated for pathogenesis, suggesting that increased cardiolipin trafficking to the OM is necessary for Salmonella to survive within host tissues that activate PhoPQ.

The outer membrane of Gram-negative bacteria is asymmetric with the outer leaflet being composed of lipopolysaccharide (LPS) and the inner leaflet is formed by glycerophospholipid (GPL). Cardiolipin (CL) plays an important role in OM biogenesis and pathogenesis, and the inner membrane (IM) protein PbgA, containing five N-terminal TMSs and a globular CL-binding domain in the periplasm. Two crystal structures of the C-terminal soluble periplasmic globular domains of PbgA from S. typhimurium and E. coli have been solved, which revealed that the globular domains of PbgA resemble the structures of the arylsulfatase protein family and contains a novel core hydrophobic pocket that may be responsible for binding and transporting CLs (Dong et al. 2016).

The CLT family is annotated in Pfam/CDD as the YejM, ALP and As1P membrane anchored periplasmic protein YejM alkaline phosphatase/cell wall sulfatase family. Sulfatases catalyze the hydrolysis of sulfate esters from wide range of substrates including steroids, carbohydrates and proteins. Sulfate esters may be formed from various alcohols and amines. The biological roles of sulfatase include the cycling of sulfur in the environment, the degradation of sulfated glycosaminoglycans and glycolipids (in the lysosomes of eukaryotes), and in remodeling sulfated glycosaminoglycans in the extracellular space. Sulfatases are essential for human metabolism. At least eight human monogenic diseases are caused by the deficiency of individual sulfatases.

Strain LH530, a mutant of Escherichia coli K-12, was reported by others to show increased outer membrane permeability, temperature-sensitive growth, and reduced synthesis of lipid A. The mutant gene is suppressed by high-copy-number plasmids carrying the wild-type acpT gene, which encodes a protein that catalyzes the attachment of 4'-phosphopantetheine. De Lay and Cronan 2008 mapped the mutation to yejM. Deletion of the entire yejM gene was lethal. Suppression by AcpT overexpression was specific to AcpT snf did not require that AcpT be enzymatically active.

The generalized transport reaction catalyzed by PbgA is:

CL (inner membrane) → CL (outer membrane).